Diterpenoid biosynthesis
KEGG reference pathway map00904
Class: Metabolism > Metabolism of terpenoids and polyketides

Gibberellin A1 biosynthesis, GGPP => GA1 (module M00929):
Step 1: Reaction R02068: Geranylgeranyl diphosphate <=> ent-Copalyl diphosphate [EC 5.5.1.13]. Catalysed by ent-copalyl diphosphate synthase (K04120); ent-copalyl diphosphate/ent-kaurene synthase (CPS-KS, K20657); ent-copalyl diphosphate/ent-kaurene/ent-beyerene synthase (CPS-KS, K27636). Genes: Arabidopsis GA1.
Step 2: ent-Copalyl diphosphate => ent-Kaurene. Reaction R05092: ent-Copalyl diphosphate <=> ent-Kaurene + Diphosphate [EC 4.2.3.19]. Catalysed by ent-kaurene synthase (K04121); ent-copalyl diphosphate/ent-kaurene synthase (CPS-KS, K20657); ent-copalyl diphosphate/ent-kaurene/ent-beyerene synthase (CPS-KS, K27636). Genes: Arabidopsis GA2.
Step 3: ent-Kaurene => Kaur-16-en-18-ol. Reaction R06291: ent-Kaurene + [Reduced NADPH---hemoprotein reductase] + Oxygen <=> Kaur-16-en-18-ol + [Oxidized NADPH---hemoprotein reductase] + H2O [EC 1.14.14.86]. Catalysed by ent-kaurene oxidase (GA3, CYP701, K04122); ent-kaurene oxidase (CYP503, K21292). Genes: Arabidopsis GA3.
Step 4: Kaur-16-en-18-ol => Kaur-16-en-18-al. Reaction R06292: Kaur-16-en-18-ol + [Reduced NADPH---hemoprotein reductase] + Oxygen <=> Kaur-16-en-18-al + [Oxidized NADPH---hemoprotein reductase] + 2 H2O [EC 1.14.14.86]. Catalysed by ent-kaurene oxidase (GA3, CYP701, K04122); ent-kaurene oxidase (CYP503, K21292). Genes: Arabidopsis GA3.
Step 5: Kaur-16-en-18-al => Kaur-16-en-18-oic acid. Reaction R06293: Kaur-16-en-18-al + [Reduced NADPH---hemoprotein reductase] + Oxygen <=> Kaur-16-en-18-oic acid + [Oxidized NADPH---hemoprotein reductase] + H2O [EC 1.14.14.86]. Catalysed by ent-kaurene oxidase (GA3, CYP701, K04122); ent-kaurene oxidase (CYP503, K21292). Genes: Arabidopsis GA3.
Step 6: Kaur-16-en-18-oic acid => ent-7alpha-Hydroxykaur-16-en-19-oic acid. Reaction R06294: Kaur-16-en-18-oic acid + [Reduced NADPH---hemoprotein reductase] + Oxygen <=> ent-7alpha-Hydroxykaur-16-en-19-oic acid + [Oxidized NADPH---hemoprotein reductase] + H2O [EC 1.14.14.107]. Catalysed by ent-kaurenoic acid monooxygenase (KAO, CYP88A, K04123); cytochrome P450 monooxygenase 1 (P450I, CYP68A, K12917). Genes: Arabidopsis CYP88A3, KAO2.
Step 7: ent-7alpha-Hydroxykaur-16-en-19-oic acid => Gibberellin A12 aldehyde. Reaction R06295: ent-7alpha-Hydroxykaur-16-en-19-oic acid + [Reduced NADPH---hemoprotein reductase] + Oxygen <=> Gibberellin A12 aldehyde + [Oxidized NADPH---hemoprotein reductase] + 2 H2O [EC 1.14.14.107]. Catalysed by ent-kaurenoic acid monooxygenase (KAO, CYP88A, K04123); cytochrome P450 monooxygenase 1 (P450I, CYP68A, K12917). Genes: Arabidopsis CYP88A3, KAO2.
Step 8: Reaction R06341: Gibberellin A12 aldehyde <=> Gibberellin A14 aldehyde. Catalysed by cytochrome P450 monooxygenase 1 (P450I, CYP68A, K12917).
Step 9: Reaction R06339: Gibberellin A14 aldehyde <=> Gibberellin A14. Catalysed by cytochrome P450 monooxygenase 1 (P450I, CYP68A, K12917).
Step 10: Reaction R06324: Gibberellin A14 <=> Gibberellin A37 open lactone. Catalysed by cytochrome P450 monooxygenase 2 (P450II, CYP68B, K12918).
Step 11: Reaction R06325: Gibberellin A37 open lactone <=> Gibberellin A36. Catalysed by cytochrome P450 monooxygenase 2 (P450II, CYP68B, K12918).
Step 12: Gibberellin A36 => Gibberellin A4. Reaction R06327: Gibberellin A36 <=> Gibberellin A4 + CO2. Catalysed by cytochrome P450 monooxygenase 2 (P450II, CYP68B, K12918).
Step 13: Reaction R06619: Gibberellin A4 <=> Gibberellin A1. Catalysed by cytochrome P450 monooxygenase 3 (P450III, CYP69A, K12919).

Gibberellin A12 biosynthesis, plants, GAPP => GA12 (module M00927):
Step 1: Geranylgeranyl diphosphate => ent-Copalyl diphosphate. Reaction R02068 (ent-copalyl diphosphate synthase, CPS-KS), as in step 1 of module M00929.
Step 2: ent-Copalyl diphosphate => ent-Kaurene. Reaction R05092 (ent-kaurene synthase, CPS-KS), as in step 2 of module M00929.
Step 3: ent-Kaurene => Kaur-16-en-18-ol. Reaction R06291 (GA3, CYP503), as in step 3 of module M00929.
Step 4: Kaur-16-en-18-ol => Kaur-16-en-18-al. Reaction R06292 (GA3, CYP503), as in step 4 of module M00929.
Step 5: Kaur-16-en-18-al => Kaur-16-en-18-oic acid. Reaction R06293 (GA3, CYP503), as in step 5 of module M00929.
Step 6: Kaur-16-en-18-oic acid => ent-7alpha-Hydroxykaur-16-en-19-oic acid. Reaction R06294 (KAO, P450I), as in step 6 of module M00929.
Step 7: ent-7alpha-Hydroxykaur-16-en-19-oic acid => Gibberellin A12 aldehyde. Reaction R06295 (KAO, P450I), as in step 7 of module M00929.
Step 8: Gibberellin A12 aldehyde => Gibberellin A12. Reaction R06297: Gibberellin A12 aldehyde + [Reduced NADPH---hemoprotein reductase] + Oxygen <=> Gibberellin A12 + [Oxidized NADPH---hemoprotein reductase] + H2O [EC 1.14.14.107]. Catalysed by ent-kaurenoic acid monooxygenase (KAO, CYP88A, K04123). Genes: Arabidopsis CYP88A3, KAO2.

Gibberellin A4/A1 biosynthesis, plants, GA12/GA53 => GA4/GA1 (module M00928):
Step 1: Gibberellin A12 => Gibberellin A15 open lactone. Reaction R06322: Gibberellin A12 + 2-Oxoglutarate + Oxygen <=> Gibberellin A15 open lactone + Succinate + CO2 [EC 1.14.11.12]. Catalysed by gibberellin-44 dioxygenase (GA20ox, K05282). Genes: Arabidopsis GA20OX5, GA20OX4, GA20OX1, GA20OX3, GA20OX2.
Step 2: Gibberellin A15 open lactone => Gibberellin A24. Reaction R06323: Gibberellin A15 open lactone + 2-Oxoglutarate + Oxygen <=> Gibberellin A24 + Succinate + CO2 + H2O [EC 1.14.11.12]. Catalysed by gibberellin-44 dioxygenase (GA20ox, K05282). Genes: Arabidopsis GA20OX5, GA20OX4, GA20OX1, GA20OX3, GA20OX2.
Step 3: Gibberellin A24 => Gibberellin A9. Reaction R06326: Gibberellin A24 <=> Gibberellin A9 + CO2 [EC 1.14.11.12]. Catalysed by gibberellin-44 dioxygenase (GA20ox, K05282). Genes: Arabidopsis GA20OX5, GA20OX4, GA20OX1, GA20OX3, GA20OX2.
Step 4: Gibberellin A9 => Gibberellin A4. Reaction R06336: Gibberellin A9 + 2-Oxoglutarate + Oxygen <=> Gibberellin A4 + Succinate + CO2 [EC 1.14.11.15]. Catalysed by gibberellin 3beta-dioxygenase (GA3ox, K04124). Genes: Arabidopsis GA3OX1, GA3OX4, GA3OX2, GA3OX3.
Step 5: New starting compound: Gibberellin A53 => Gibberellin A44 diacid. Reaction R05097: Gibberellin A53 + 2-Oxoglutarate + Oxygen <=> Gibberellin A44 diacid + Succinate + CO2 [EC 1.14.11.12]. Catalysed by gibberellin-44 dioxygenase (GA20ox, K05282). Genes: Arabidopsis GA20OX5, GA20OX4, GA20OX1, GA20OX3, GA20OX2.
Step 6: Gibberellin A44 diacid => Gibberellin A19. Reaction R03806: Gibberellin A44 diacid + 2-Oxoglutarate + Oxygen <=> Gibberellin A19 + Succinate + CO2 + H2O [EC 1.14.11.12]. Catalysed by gibberellin-44 dioxygenase (GA20ox, K05282). Genes: Arabidopsis GA20OX5, GA20OX4, GA20OX1, GA20OX3, GA20OX2.
Step 7: Gibberellin A19 => Gibberellin A20. Reaction R03807: Gibberellin A19 + 2 2-Oxoglutarate + 2 Oxygen <=> Gibberellin A20 + 3 CO2 + 2 Succinate + H2O [EC 1.14.11.12]. Catalysed by gibberellin-44 dioxygenase (GA20ox, K05282). Genes: Arabidopsis GA20OX5, GA20OX4, GA20OX1, GA20OX3, GA20OX2.
Step 8: Gibberellin A20 => Gibberellin A1. Reaction R03009: Gibberellin A20 + 2-Oxoglutarate + Oxygen <=> Gibberellin A1 + Succinate + CO2 [EC 1.14.11.15]. Catalysed by gibberellin 3beta-dioxygenase (GA3ox, K04124). Genes: Arabidopsis GA3OX1, GA3OX4, GA3OX2, GA3OX3.

Further reactions:
* Geranylgeranyl diphosphate => Casbene. Reaction R02064: Geranylgeranyl diphosphate <=> Casbene + Diphosphate [EC 4.2.3.8]. Catalysed by casbene synthase (K12929).
* Reaction R06298: Geranylgeranyl diphosphate <=> Copalyl diphosphate [EC 5.5.1.12]. Catalysed by abietadiene/neoabietadiene/copalyl diphosphate synthase (AG22, K12927); levopimaradiene/copalyl diphosphate synthase (TPS-LAS, LPS, K14041); isopimara-7,15-diene synthase /copalyl diphosphate synthase (TPS-ISO, K14042); miltiradiene synthase / copalyl diphosphate synthase (MDS, K18113); levopimaradiene/neoabietadiene/copalyl diphosphate synthase (LPS, K19571); phyllocladan-16alpha-ol/copalyl diphosphate synthase (DC1, K20514).
* Copalyl diphosphate => Pimaradiene. Reaction R06299: Copalyl diphosphate <=> Pimaradiene + Diphosphate [EC 4.2.3.147]. Catalysed by pimaradiene synthase (PIM1, K20515).
* Copalyl diphosphate => (-)-Abietadiene. Reaction R06301: Copalyl diphosphate <=> (-)-Abietadiene + Diphosphate [EC 4.2.3.18]. Catalysed by abietadiene/neoabietadiene/copalyl diphosphate synthase (AG22, K12927).
* (-)-Abietadiene => Abietinol. Reaction R06351: (-)-Abietadiene + [Reduced NADPH---hemoprotein reductase] + Oxygen <=> Abietinol + [Oxidized NADPH---hemoprotein reductase] + H2O [EC 1.14.14.144]. Enzyme: abieta-7,13-diene hydroxylase.
* Abietinol => Abietal. Reaction R06354: Abietinol + [Reduced NADPH---hemoprotein reductase] + Oxygen <=> Abietal + [Oxidized NADPH---hemoprotein reductase] + 2 H2O [EC 1.14.14.145]. Catalysed by abieta-7,13-dien-18-ol hydroxylase (CYP720B, PTAO, K14040).
* Abietal => Abietate. Reaction R06357: Abietal + H2O + NAD+ <=> Abietate + NADH + 2 H+ [EC 1.2.1.74]. Enzyme: abieta-7,13-dien-18-al dehydrogenase.
* Abietal => Abietate. Reaction R12123: Abietal + [Reduced NADPH---hemoprotein reductase] + Oxygen <=> Abietate + [Oxidized NADPH---hemoprotein reductase] + H2O [EC 1.14.14.145]. Catalysed by abieta-7,13-dien-18-ol hydroxylase (CYP720B, PTAO, K14040).
* Copalyl diphosphate => Levopimaradiene. Reaction R06302: Copalyl diphosphate <=> Levopimaradiene + Diphosphate [EC 4.2.3.32]. Catalysed by levopimaradiene/copalyl diphosphate synthase (TPS-LAS, LPS, K14041); levopimaradiene/neoabietadiene/copalyl diphosphate synthase (LPS, K19571).
* Reaction R06352: Levopimaradiene <=> Levopimarinol [EC 1.14.13.-].
* Reaction R06355: Levopimarinol <=> Levopimarinal [EC 1.14.13.-].
* Reaction R06358: Levopimarinal <=> Levopimaric acid.
* Reaction R08402: Levopimaradiene <=> Ginkgolide A.
* Copalyl diphosphate => Neoabietadiene. Reaction R06303: Copalyl diphosphate <=> Neoabietadiene + Diphosphate [EC 4.2.3.132]. Catalysed by abietadiene/neoabietadiene/copalyl diphosphate synthase (AG22, K12927); levopimaradiene/neoabietadiene/copalyl diphosphate synthase (LPS, K19571).
* Reaction R06353: Neoabietadiene <=> Neoabietinol [EC 1.14.13.-].
* Reaction R06356: Neoabietinol <=> Neoabietal [EC 1.14.13.-].
* Reaction R06359: Neoabietal <=> Neoabietic acid.
* Copalyl diphosphate => Palustradiene. Reaction R06304: Copalyl diphosphate <=> Palustradiene + Diphosphate [EC 4.2.3.32]. Catalysed by levopimaradiene/copalyl diphosphate synthase (TPS-LAS, LPS, K14041); levopimaradiene/neoabietadiene/copalyl diphosphate synthase (LPS, K19571).
* Reaction R09108: Palustradiene <=> Palustradienol [EC 1.14.13.-].
* Reaction R09109: Palustradienol <=> Palustradienal [EC 1.14.13.-].
* Reaction R09110: Palustradienal <=> Palustric acid.
* Copalyl diphosphate => Isopimara-7,15-diene. Reaction R09111: Copalyl diphosphate <=> Isopimara-7,15-diene + Diphosphate [EC 4.2.3.44]. Catalysed by isopimara-7,15-diene synthase /copalyl diphosphate synthase (TPS-ISO, K14042).
* Reaction R09112: Isopimara-7,15-diene <=> Isopimaradienol [EC 1.14.13.-].
* Reaction R09113: Isopimaradienol <=> Isopimaradienal [EC 1.14.13.-].
* Reaction R09114: Isopimaradienal <=> Isopimaric acid.
* Copalyl diphosphate => Phyllocladan-16alpha-ol. Reaction R09686: Copalyl diphosphate + H2O <=> Phyllocladan-16alpha-ol + Diphosphate [EC 4.2.3.45]. Catalysed by phyllocladan-16alpha-ol/copalyl diphosphate synthase (DC1, K20514).
* Copalyl diphosphate => Miltiradiene. Reaction R10585: Copalyl diphosphate <=> Miltiradiene + Diphosphate [EC 4.2.3.131]. Catalysed by miltiradiene synthase / copalyl diphosphate synthase (MDS, K18113).
* Reaction R10727: Miltiradiene <=> Abieta-8,11,13-triene.
* Abieta-8,11,13-triene => Ferruginol. Reaction R12652: Abieta-8,11,13-triene + [Reduced NADPH---hemoprotein reductase] + Oxygen <=> Ferruginol + [Oxidized NADPH---hemoprotein reductase] + H2O [EC 1.14.14.175]. Catalysed by ferruginol synthase (CYP76AH1, K20513); ferruginol synthase / ferruginol monooxygenase (CYP76AH24, K22636).
* Ferruginol => 11-Hydroxyferruginol. Reaction R11951: Ferruginol + [Reduced NADPH---hemoprotein reductase] + Oxygen <=> 11-Hydroxyferruginol + [Oxidized NADPH---hemoprotein reductase] + H2O [EC 1.14.14.60]. Catalysed by ferruginol monooxygenase / sugiol synthase (CYP76AH3, K22635); ferruginol synthase / ferruginol monooxygenase (CYP76AH24, K22636).
* 11-Hydroxyferruginol => Carnosic acid. Reaction R11973: 11-Hydroxyferruginol + 3 [Reduced NADPH---hemoprotein reductase] + 3 Oxygen <=> Carnosic acid + 3 [Oxidized NADPH---hemoprotein reductase] + 4 H2O [EC 1.14.14.61]. Catalysed by carnosic acid synthase (CYP76AK6, K22638).
* 11-Hydroxyferruginol => 11,20-Dihydroxyferruginol. Reaction R11987: 11-Hydroxyferruginol + [Reduced NADPH---hemoprotein reductase] + Oxygen <=> 11,20-Dihydroxyferruginol + [Oxidized NADPH---hemoprotein reductase] + H2O [EC 1.14.14.67]. Catalysed by 11-hydroxysugiol 20-monooxygenase (CYP76AK1, K22637).
* 11-Hydroxyferruginol => 11-Hydroxysugiol. Reaction R11990: 11-Hydroxyferruginol + 2 [Reduced NADPH---hemoprotein reductase] + 2 Oxygen <=> 11-Hydroxysugiol + 2 [Oxidized NADPH---hemoprotein reductase] + 3 H2O [EC 1.14.14.65]. Catalysed by ferruginol monooxygenase / sugiol synthase (CYP76AH3, K22635).
* 11-Hydroxysugiol => 11,20-Dihydroxysugiol. Reaction R11979: 11-Hydroxysugiol + [Reduced NADPH---hemoprotein reductase] + Oxygen <=> 11,20-Dihydroxysugiol + [Oxidized NADPH---hemoprotein reductase] + H2O [EC 1.14.14.67]. Catalysed by 11-hydroxysugiol 20-monooxygenase (CYP76AK1, K22637).
* Ferruginol => Salviol. Reaction R11974: Ferruginol + [Reduced NADPH---hemoprotein reductase] + Oxygen <=> Salviol + [Oxidized NADPH---hemoprotein reductase] + H2O [EC 1.14.14.62]. Catalysed by salviol synthase (CYP71BE52, K22634).
* Ferruginol => Sugiol. Reaction R11977: Ferruginol + 2 [Reduced NADPH---hemoprotein reductase] + 2 Oxygen <=> Sugiol + 2 [Oxidized NADPH---hemoprotein reductase] + 3 H2O [EC 1.14.14.65]. Catalysed by ferruginol monooxygenase / sugiol synthase (CYP76AH3, K22635).
* Sugiol => 11-Hydroxysugiol. Reaction R11988: Sugiol + [Reduced NADPH---hemoprotein reductase] + Oxygen <=> 11-Hydroxysugiol + [Oxidized NADPH---hemoprotein reductase] + H2O [EC 1.14.14.60]. Catalysed by ferruginol monooxygenase / sugiol synthase (CYP76AH3, K22635).
* Ferruginol => Pisiferic acid. Reaction R11989: Ferruginol + 3 [Reduced NADPH---hemoprotein reductase] + 3 Oxygen <=> Pisiferic acid + 3 [Oxidized NADPH---hemoprotein reductase] + 4 H2O [EC 1.14.14.61]. Catalysed by carnosic acid synthase (CYP76AK6, K22638).
* Copalyl diphosphate => Nezukol. Reaction R11848: Copalyl diphosphate + H2O <=> Nezukol + Diphosphate [EC 4.2.3.183]. Catalysed by nezukol synthase (TPS2, K22945).
* Geranylgeranyl diphosphate => Taxa-4(5),11(12)-diene. Reaction R06305: Geranylgeranyl diphosphate <=> Taxa-4(5),11(12)-diene + Diphosphate [EC 4.2.3.17]. Catalysed by taxadiene synthase (TDC1, K12921).
* Taxa-4(5),11(12)-diene => Taxa-4(20),11(12)-dien-5alpha-ol. Reaction R06306: Taxa-4(5),11(12)-diene + [Reduced NADPH---hemoprotein reductase] + Oxygen <=> Taxa-4(20),11(12)-dien-5alpha-ol + [Oxidized NADPH---hemoprotein reductase] + H2O [EC 1.14.14.176]. Catalysed by taxadiene 5alpha-hydroxylase (K14039).
* Taxa-4(20),11(12)-dien-5alpha-ol => Taxa-4(20),11(12)-dien-5alpha-yl acetate. Reaction R06307: Taxa-4(20),11(12)-dien-5alpha-ol + Acetyl-CoA <=> Taxa-4(20),11(12)-dien-5alpha-yl acetate + CoA [EC 2.3.1.162]. Catalysed by taxadien-5alpha-ol O-acetyltransferase (TAT, K12923).
* Taxa-4(20),11(12)-dien-5alpha-yl acetate => Taxa-4(20),11(12)-dien-5alpha-acetoxy-10beta-ol. Reaction R06309: Taxa-4(20),11(12)-dien-5alpha-yl acetate + [Reduced NADPH---hemoprotein reductase] + Oxygen <=> Taxa-4(20),11(12)-dien-5alpha-acetoxy-10beta-ol + [Oxidized NADPH---hemoprotein reductase] + H2O [EC 1.14.14.105]. Catalysed by taxane 10beta-hydroxylase (CYP725A1, K12924).
* Taxa-4(20),11(12)-dien-5alpha-acetoxy-10beta-ol => 10beta,14beta-Dihydroxytaxa-4(20),11-dien-5alpha-yl acetate. Reaction R09867: Taxa-4(20),11(12)-dien-5alpha-acetoxy-10beta-ol + Oxygen + NADPH + H+ <=> 10beta,14beta-Dihydroxytaxa-4(20),11-dien-5alpha-yl acetate + NADP+ + H2O [EC 1.14.13.146]. Catalysed by taxoid 14beta-hydroxylase (CYP725A3, K20512).
* 10beta,14beta-Dihydroxytaxa-4(20),11-dien-5alpha-yl acetate => 10-Deacetyl-2-debenzoylbaccatin III. Reaction R06319: Taxa-4(20),11(12)-dien-5alpha-acetoxy-10beta-ol <=> Baccatin III.
* Reaction R06312: Geranylgeranyl diphosphate <=> 9alpha-Copalyl diphosphate [EC 5.5.1.14]. Catalysed by aphidicolan-16beta-ol synthase/syn-copalyl-diphosphate synthase (ACS, K12928); syn-copalyl-diphosphate synthase (CPS4, K14043).
* 9alpha-Copalyl diphosphate => Aphidicolan-16beta-ol. Reaction R06313: 9alpha-Copalyl diphosphate + H2O <=> Aphidicolan-16beta-ol + Diphosphate [EC 4.2.3.42]. Catalysed by aphidicolan-16beta-ol synthase/syn-copalyl-diphosphate synthase (ACS, K12928).
* Reaction R06316: Aphidicolan-16beta-ol <=> Aphidicolin.
* 9alpha-Copalyl diphosphate => Stemar-13-ene. Reaction R09115: 9alpha-Copalyl diphosphate <=> Stemar-13-ene + Diphosphate [EC 4.2.3.33]. Catalysed by stemar-13-ene synthase (KSL8, DTC2, K14044).
* 9alpha-Copalyl diphosphate => Stemod-13(17)-ene. Reaction R09116: 9alpha-Copalyl diphosphate <=> Stemod-13(17)-ene + Diphosphate [EC 4.2.3.34]. Catalysed by stemod-13(17)-ene synthase (KSL11, K14045).
* Stemod-13(17)-ene => syn-Stemoden-19-oate. Reaction R09921: Stemod-13(17)-ene + 3 Oxygen + 3 [Reduced NADPH---hemoprotein reductase] <=> syn-Stemoden-19-oate + 3 [Oxidized NADPH---hemoprotein reductase] + 4 H2O [EC 1.14.14.111, 1.14.13.144]. Catalysed by 9beta-pimara-7,15-diene oxidase (CYP99A2_3, K16085).
* 9alpha-Copalyl diphosphate => 9beta-Pimara-7,15-diene. Reaction R09117: 9alpha-Copalyl diphosphate <=> 9beta-Pimara-7,15-diene + Diphosphate [EC 4.2.3.35]. Catalysed by syn-pimara-7,15-diene synthase (KSL4, DTS2, K14046).
* 9beta-Pimara-7,15-diene => 9beta-Pimara-7,15-dien-19-oate. Reaction R09865: 9beta-Pimara-7,15-diene + 3 Oxygen + 3 [Reduced NADPH---hemoprotein reductase] <=> 9beta-Pimara-7,15-dien-19-oate + 3 [Oxidized NADPH---hemoprotein reductase] + 4 H2O [EC 1.14.14.111]. Catalysed by 9beta-pimara-7,15-diene oxidase (CYP99A2_3, K16085).
* Reaction R09118: 9beta-Pimara-7,15-dien-19-oate <=> 3beta-Hydroxy-9beta-pimara-7,15-diene-19,6beta-olide.
* 3beta-Hydroxy-9beta-pimara-7,15-diene-19,6beta-olide => Momilactone A. Reaction R08916: 3beta-Hydroxy-9beta-pimara-7,15-diene-19,6beta-olide + NAD+ <=> Momilactone A + NADH + H+ [EC 1.1.1.295]. Catalysed by momilactone-A synthase (MAS, K13070).
* 3beta-Hydroxy-9beta-pimara-7,15-diene-19,6beta-olide => Momilactone A. Reaction R08917: 3beta-Hydroxy-9beta-pimara-7,15-diene-19,6beta-olide + NADP+ <=> Momilactone A + NADPH + H+ [EC 1.1.1.295]. Catalysed by momilactone-A synthase (MAS, K13070).
* 9beta-Pimara-7,15-diene => 9beta-Pimara-7,15-diene-3beta-ol. Reaction R11980: 9beta-Pimara-7,15-diene + [Reduced NADPH---hemoprotein reductase] + Oxygen <=> 9beta-Pimara-7,15-diene-3beta-ol + [Oxidized NADPH---hemoprotein reductase] + H2O [EC 1.14.14.68]. Catalysed by ent-sandaracopimaradiene 3-hydroxylase / syn-pimaradiene 3-monooxygenase (CYP701A8, K21719).
* 9alpha-Copalyl diphosphate => (12E)-9alpha-Labda-8(17),12,14-triene. Reaction R09899: 9alpha-Copalyl diphosphate <=> (12E)-9alpha-Labda-8(17),12,14-triene + Diphosphate [EC 4.2.3.99]. Catalysed by ent-sandaracopimaradiene/labdatriene synthase (KSL10, K14037).
* Reaction R06321: Geranylgeranyl diphosphate <=> Cembrene.
* Geranylgeranyl diphosphate => Geranylgeraniol. Reaction R08993: Geranylgeranyl diphosphate + H2O <=> Geranylgeraniol + Diphosphate [EC 3.1.7.5]. Enzyme: geranylgeranyl diphosphate diphosphatase.
* Geranylgeraniol => Plaunotol. Reaction R09122: Geranylgeraniol + [Reduced NADPH---hemoprotein reductase] + Oxygen <=> Plaunotol + [Oxidized NADPH---hemoprotein reductase] + H2O [EC 1.14.14.146, 1.14.13.110]. Enzyme: geranylgeraniol 18-hydroxylase.
* Geranylgeranyl diphosphate => Fusicocca-2,10(14)-diene. Reaction R09123: Geranylgeranyl diphosphate <=> Fusicocca-2,10(14)-diene + Diphosphate [EC 4.2.3.43]. Catalysed by fusicocca-2,10(14)-diene synthase (PADC4, K14047).
* Geranylgeranyl diphosphate => (13E)-Labda-7,13-dien-15-ol. Reaction R09874: Geranylgeranyl diphosphate + H2O <=> (13E)-Labda-7,13-dien-15-ol + Diphosphate [EC 3.1.7.10]. Catalysed by (13E)-labda-7,13-dien-15-ol synthase (K16086).
* Geranylgeranyl diphosphate => Copal-8-ol diphosphate. Reaction R09967: Copal-8-ol diphosphate <=> Geranylgeranyl diphosphate + H2O [EC 4.2.1.133]. Catalysed by copal-8-ol diphosphate hydratase (CLS, K20516); copal-8-ol diphosphate hydratase / cis-abienol synthase (CAS, K20518).
* Copal-8-ol diphosphate => Sclareol. Reaction R10241: Copal-8-ol diphosphate + H2O <=> Sclareol + Diphosphate [EC 4.2.3.141]. Catalysed by sclareol synthase (SS, K20519).
* Copal-8-ol diphosphate => cis-Abienol. Reaction R10276: Copal-8-ol diphosphate <=> cis-Abienol + Diphosphate [EC 4.2.3.140]. Catalysed by cis-abienol synthase (ABS, K20517); copal-8-ol diphosphate hydratase / cis-abienol synthase (CAS, K20518).
* Geranylgeranyl diphosphate <=> (E,E)-Geranyllinalool. Reaction R10533: Geranylgeranyl diphosphate + H2O <=> (E,E)-Geranyllinalool + Diphosphate [EC 4.2.3.144]. Catalysed by geranyllinalool synthase (TPS04, GES, K17982). Genes: Arabidopsis TPS04.
* (E,E)-Geranyllinalool <=> (E,E)-4,8,12-Trimethyltrideca-1,3,7,11-tetraene. Reaction R10562: (E,E)-Geranyllinalool + [Reduced NADPH---hemoprotein reductase] + Oxygen <=> (E,E)-4,8,12-Trimethyltrideca-1,3,7,11-tetraene + But-3-en-2-one + [Oxidized NADPH---hemoprotein reductase] + 2 H2O [EC 1.14.14.58, 1.14.-.-]. Catalysed by trimethyltridecatetraene/dimethylnonatriene synthase (CYP82G1, K17961); trimethyltridecatetraene/dimethylnonatriene synthase (CYP92C5, K22639); trimethyltridecatetraene synthase (CYP92C6, K22640). Genes: Arabidopsis CYP82G1.
* Geranylgeranyl diphosphate => ent-8alpha-Hydroxylabd-13-en-15-yl diphosphate. Reaction R11820: ent-8alpha-Hydroxylabd-13-en-15-yl diphosphate <=> Geranylgeranyl diphosphate + H2O [EC 4.2.1.173]. Catalysed by ent-8alpha-hydroxylabd-13-en-15-yl diphosphate synthase (CPS4, K22946).
* ent-8alpha-Hydroxylabd-13-en-15-yl diphosphate => ent-13-epi-Manoyl oxide. Reaction R11851: ent-8alpha-Hydroxylabd-13-en-15-yl diphosphate <=> ent-13-epi-Manoyl oxide + Diphosphate [EC 4.2.3.186]. Catalysed by ent-13-epi-manoyl oxide synthase (KSL2, K22947).
* Reaction R11869: Geranylgeranyl diphosphate <=> (-)-Kolavenyl diphosphate [EC 5.5.1.28]. Catalysed by (-)-kolavenyl diphosphate synthase (K22948).
* ent-Copalyl diphosphate => ent-Cassa-12,15-diene. Reaction R09119: ent-Copalyl diphosphate <=> ent-Cassa-12,15-diene + Diphosphate [EC 4.2.3.28]. Catalysed by ent-cassa-12,15-diene synthase (KSL7, DTC1, K14036).
* ent-Cassa-12,15-diene => ent-11beta-Hydroxycassa-12,15-diene. Reaction R09866: ent-Cassa-12,15-diene + Oxygen + [Reduced NADPH---hemoprotein reductase] <=> ent-11beta-Hydroxycassa-12,15-diene + [Oxidized NADPH---hemoprotein reductase] + H2O [EC 1.14.14.112, 1.14.13.145]. Catalysed by ent-cassa-12,15-diene 11-hydroxylase / oryzalexin D synthase (CYP76M7_8, K16084).
* ent-Cassa-12,15-diene => ent-3beta-Hydroxycassa-12,15-dien-2-one. Reaction R11981: ent-Cassa-12,15-diene + 3 [Reduced NADPH---hemoprotein reductase] + 3 Oxygen <=> ent-3beta-Hydroxycassa-12,15-dien-2-one + 3 [Oxidized NADPH---hemoprotein reductase] + 4 H2O [EC 1.14.14.69]. Catalysed by ent-cassadiene hydroxylase (CYP71Z7, K21291).
* ent-Copalyl diphosphate => (+)-Sandaracopimaradiene. Reaction R09120: ent-Copalyl diphosphate <=> (+)-Sandaracopimaradiene + Diphosphate [EC 4.2.3.29]. Catalysed by ent-sandaracopimaradiene/labdatriene synthase (KSL10, K14037).
* (+)-Sandaracopimaradiene => ent-Sandaracopimaradien-3beta-ol. Reaction R11656: (+)-Sandaracopimaradiene + [Reduced NADPH---hemoprotein reductase] + Oxygen <=> ent-Sandaracopimaradien-3beta-ol + [Oxidized NADPH---hemoprotein reductase] + H2O [EC 1.14.14.70, 1.14.13.191]. Catalysed by ent-sandaracopimaradiene 3-hydroxylase / syn-pimaradiene 3-monooxygenase (CYP701A8, K21719).
* ent-Sandaracopimaradien-3beta-ol => Oryzalexin E. Reaction R11657: ent-Sandaracopimaradien-3beta-ol + [Reduced NADPH---hemoprotein reductase] + Oxygen <=> Oryzalexin E + [Oxidized NADPH---hemoprotein reductase] + H2O [EC 1.14.14.122, 1.14.13.192]. Catalysed by oryzalexin E synthase (CYP76M6, K21718).
* ent-Sandaracopimaradien-3beta-ol => Oryzalexin D. Reaction R11658: ent-Sandaracopimaradien-3beta-ol + [Reduced NADPH---hemoprotein reductase] + Oxygen <=> Oryzalexin D + [Oxidized NADPH---hemoprotein reductase] + H2O [EC 1.14.14.123, 1.14.13.193]. Catalysed by ent-cassa-12,15-diene 11-hydroxylase / oryzalexin D synthase (CYP76M7_8, K16084).
* ent-Copalyl diphosphate => ent-Pimara-8(14),15-diene. Reaction R09121: ent-Copalyl diphosphate <=> ent-Pimara-8(14),15-diene + Diphosphate [EC 4.2.3.30]. Catalysed by ent-pimara-8(14),15-diene synthase (KSL5, K14038).
* ent-Copalyl diphosphate => ent-Isokaurene. Reaction R09903: ent-Copalyl diphosphate <=> ent-Isokaurene + Diphosphate [EC 4.2.3.103]. Catalysed by ent-isokaurene synthase (KSL6, K16082).
* ent-Isokaurene => ent-2alpha-Hydroxyisokaurene. Reaction R09861: ent-Isokaurene + Oxygen + [Reduced NADPH---hemoprotein reductase] <=> ent-2alpha-Hydroxyisokaurene + H2O + [Oxidized NADPH---hemoprotein reductase] [EC 1.14.14.76, 1.14.13.143]. Catalysed by ent-isokaurene hydroxylase (CYP71Z6, K16083).
* ent-2alpha-Hydroxyisokaurene => ent-2alpha,3alpha-Dihydroxyisokaurene. Reaction R11978: ent-2alpha-Hydroxyisokaurene + Oxygen + [Reduced NADPH---hemoprotein reductase] <=> ent-2alpha,3alpha-Dihydroxyisokaurene + H2O + [Oxidized NADPH---hemoprotein reductase] [EC 1.14.14.76]. Catalysed by ent-isokaurene hydroxylase (CYP71Z6, K16083).
* Reaction R06195: ent-Kaurene <=> Aconitine.
* Reaction R06196: ent-Kaurene <=> Veatchine.
* Reaction R08401: ent-Kaurene <=> Stevioside.
* ent-7alpha-Hydroxykaur-16-en-19-oic acid => 6beta,7beta-Dihydroxykaurenoic acid. Reaction R06296: ent-7alpha-Hydroxykaur-16-en-19-oic acid + [Reduced NADPH---hemoprotein reductase] + Oxygen <=> 6beta,7beta-Dihydroxykaurenoic acid + [Oxidized NADPH---hemoprotein reductase] + H2O [EC 1.14.14.107]. Catalysed by ent-kaurenoic acid monooxygenase (KAO, CYP88A, K04123). Genes: Arabidopsis CYP88A3, KAO2.
* Reaction R06328: Gibberellin A12 aldehyde <=> Gibberellin A53 aldehyde.
* Reaction R06340: Gibberellin A53 aldehyde <=> Gibberellin A53.
* Gibberellin A4 => Gibberellin A34. Reaction R06338: Gibberellin A4 + 2-Oxoglutarate + Oxygen <=> Gibberellin A34 + Succinate + CO2 [EC 1.14.11.13]. Catalysed by gibberellin 2beta-dioxygenase (GA2ox, K04125). Genes: Arabidopsis GA2OX6, GA2OX2, GA2OX4, GA2OX7, ATGA2OX1, ATGA2OX3, AT3G47190, GA2OX8, AT5G58660.
* Reaction R06342: Gibberellin A34 <=> Gibberellin A34-catabolite [EC 1.14.11.13]. Catalysed by gibberellin 2beta-dioxygenase (GA2ox, K04125). Genes: Arabidopsis GA2OX6, GA2OX2, GA2OX4, GA2OX7, ATGA2OX1, ATGA2OX3, AT3G47190, GA2OX8, AT5G58660.
* Reaction R06617: Gibberellin A4 <=> Gibberellin A7. Catalysed by GA4 desaturase (DES, K12920).
* Reaction R06618: Gibberellin A7 <=> Gibberellin A3. Catalysed by cytochrome P450 monooxygenase 3 (P450III, CYP69A, K12919).
* Gibberellin A1 => Gibberellin A8. Reaction R03008: Gibberellin A1 + 2-Oxoglutarate + Oxygen <=> Gibberellin A8 + Succinate + CO2 [EC 1.14.11.13]. Catalysed by gibberellin 2beta-dioxygenase (GA2ox, K04125). Genes: Arabidopsis GA2OX6, GA2OX2, GA2OX4, GA2OX7, ATGA2OX1, ATGA2OX3, AT3G47190, GA2OX8, AT5G58660.
* Reaction R06345: Gibberellin A8 <=> Gibberellin A8-catabolite [EC 1.14.11.13]. Catalysed by gibberellin 2beta-dioxygenase (GA2ox, K04125). Genes: Arabidopsis GA2OX6, GA2OX2, GA2OX4, GA2OX7, ATGA2OX1, ATGA2OX3, AT3G47190, GA2OX8, AT5G58660.
* Reaction R06329: Gibberellin A12 <=> Gibberellin A53. Catalysed by gibberellin 13-oxidase (CYP714B, K20666).
* Reaction R06333: Gibberellin A12 <=> Gibberellin A14.
* Reaction R06330: Gibberellin A15 open lactone <=> Gibberellin A44 diacid.
* Reaction R06334: Gibberellin A15 open lactone <=> Gibberellin A37 open lactone.
* Reaction R06331: Gibberellin A24 <=> Gibberellin A19.
* Gibberellin A24 => Gibberellin A36. Reaction R06335: Gibberellin A24 + 2-Oxoglutarate + Oxygen <=> Gibberellin A36 + Succinate + CO2.
* Reaction R06332: Gibberellin A9 <=> Gibberellin A20. Catalysed by gibberellin 13-oxidase (GA13ox, K24460).
* Gibberellin A20 => Gibberellin A29. Reaction R03809: Gibberellin A20 + 2-Oxoglutarate + Oxygen <=> Gibberellin A29 + Succinate + CO2 [EC 1.14.11.13]. Catalysed by gibberellin 2beta-dioxygenase (GA2ox, K04125). Genes: Arabidopsis GA2OX6, GA2OX2, GA2OX4, GA2OX7, ATGA2OX1, ATGA2OX3, AT3G47190, GA2OX8, AT5G58660.
* Reaction R06344: Gibberellin A29 <=> Gibberellin A29-catabolite [EC 1.14.11.13]. Catalysed by gibberellin 2beta-dioxygenase (GA2ox, K04125). Genes: Arabidopsis GA2OX6, GA2OX2, GA2OX4, GA2OX7, ATGA2OX1, ATGA2OX3, AT3G47190, GA2OX8, AT5G58660.
* Reaction R06346: Gibberellin A20 <=> Gibberellin A5 [EC 1.14.11.-].
* Reaction R06347: Gibberellin A5 <=> Gibberellin A3 [EC 1.14.11.-].
* Gibberellin A9 => Gibberellin A51. Reaction R06337: Gibberellin A9 + 2-Oxoglutarate + Oxygen <=> Gibberellin A51 + Succinate + CO2 [EC 1.14.11.13]. Catalysed by gibberellin 2beta-dioxygenase (GA2ox, K04125). Genes: Arabidopsis GA2OX6, GA2OX2, GA2OX4, GA2OX7, ATGA2OX1, ATGA2OX3, AT3G47190, GA2OX8, AT5G58660.
* Reaction R06343: Gibberellin A51 <=> Gibberellin A51-catabolite [EC 1.14.11.13]. Catalysed by gibberellin 2beta-dioxygenase (GA2ox, K04125). Genes: Arabidopsis GA2OX6, GA2OX2, GA2OX4, GA2OX7, ATGA2OX1, ATGA2OX3, AT3G47190, GA2OX8, AT5G58660.
* Reaction R06349: Gibberellin A9 <=> 2,3-Dehydro-gibberellin A9 [EC 1.14.11.-].
* Reaction R06350: 2,3-Dehydro-gibberellin A9 <=> Gibberellin A7 [EC 1.14.11.-].
* 10-Deacetylbaccatin III => Baccatin III. Reaction R06311: 10-Deacetylbaccatin III + Acetyl-CoA <=> Baccatin III + CoA [EC 2.3.1.167]. Catalysed by 10-deacetylbaccatin III 10-O-acetyltransferase (DBAT, K12926).
* Baccatin III => 3'-N-Debenzoyl-2'-deoxytaxol. Reaction R08172: Baccatin III + beta-Phenylalanoyl-CoA <=> 3'-N-Debenzoyl-2'-deoxytaxol + CoA [EC 2.3.1.320, 2.3.2.-]. Catalysed by taxoid C-13 O-(3-amino-3-phenylpropanoyl)transferase (BAPT, K27849).
* 3'-N-Debenzoyl-2'-deoxytaxol => 3'-N-Debenzoyltaxol. Reaction R08173: 3'-N-Debenzoyl-2'-deoxytaxol + [Reduced NADPH---hemoprotein reductase] + Oxygen <=> 3'-N-Debenzoyltaxol + [Oxidized NADPH---hemoprotein reductase] + H2O [EC 1.14.14.193, 1.14.-.-]. Catalysed by taxol side chain-2'-hydroxylase (TB506, K28368).
* 3'-N-Debenzoyltaxol => Paclitaxel. Reaction R08171: 3'-N-Debenzoyltaxol + Benzoyl-CoA <=> Paclitaxel + CoA [EC 2.3.1.321, 2.3.1.-]. Catalysed by 3'-N-debenzoyltaxol N-benzoyltransferase (DBTNBT, K27850).
* Taxa-4(20),11(12)-dien-5alpha,13alpha-diol => 10-Deacetyl-2-debenzoylbaccatin III. Reaction R06318: 5,20-Epoxy-9-oxotaxa-11-en-4alpha-yl acetate <=> 10-Deacetyl-1-deoxybaccatin III.
* L-beta-Phenylalanine => beta-Phenylalanoyl-CoA. Reaction R13496: ATP + L-beta-Phenylalanine + CoA <=> AMP + Diphosphate + beta-Phenylalanoyl-CoA [EC 6.2.1.78]. Catalysed by (3R)-beta-phenylalanine---CoA ligase / medium-chain acyl-CoA ligase (K28328); (3R)-beta-phenylalanine---CoA ligase (PCL, K28367).
* 5,20-Epoxytaxa-11-en-4alpha-yl acetate => 5,20-Epoxy-9alpha-hydroxytaxa-11-en-4alpha-yl acetate. Reaction R13550: 5,20-Epoxytaxa-11-en-4alpha-yl acetate + [Reduced NADPH---hemoprotein reductase] + Oxygen <=> 5,20-Epoxy-9alpha-hydroxytaxa-11-en-4alpha-yl acetate + [Oxidized NADPH---hemoprotein reductase] + H2O [EC 1.14.14.185]. Catalysed by taxane 9alpha-hydroxylase (CYP725A22, K27503).
* Links 5,20-Epoxy-9alpha-hydroxytaxa-11-en-4alpha-yl acetate and 5,20-Epoxy-9-oxotaxa-11-en-4alpha-yl acetate. Reaction R13551: 5,20-Epoxy-9alpha-hydroxytaxa-11-en-4alpha-yl acetate + 2-Oxoglutarate + Oxygen <=> 5,20-Epoxy-9-oxotaxa-11-en-4alpha-yl acetate + Succinate + CO2 + H2O [EC 1.14.20.16]. Enzyme: 4alpha,5beta-5,20-epoxytax-11-ene-4,9-diol 9-dehydrogenase.
* Reaction R13493: Taxa-4(20),11(12)-dien-5alpha-yl acetate + [Reduced NADPH---hemoprotein reductase] + Oxygen <=> 5,20-Epoxytaxa-11-en-4alpha-yl acetate + [Oxidized NADPH---hemoprotein reductase] + H2O [EC 1.14.14.191]. Enzyme: taxane oxetanase 1.
* Reaction R13494: 10-Deacetyl-1-deoxybaccatin III + [Reduced NADPH---hemoprotein reductase] + Oxygen <=> 10-Deacetylbaccatin III + [Oxidized NADPH---hemoprotein reductase] + H2O [EC 1.14.14.192]. Enzyme: taxoid 1beta-hydroxylase.

Other orthologs on the map:
* phenylalanine aminomutase (L-beta-phenylalanine forming) (PAM, K20709) [EC 5.4.3.10]
* copalyl diphosphate synthase (CPS, K28987) [EC 5.5.1.12]
* miltiradiene synthase (KSL, K28988) [EC 4.2.3.131]

Other compounds on the map:
* L-Phenylalanine (C00079)
* 10-Deacetyl-1-deoxybaccatin III (C23034)

Modules:
* Gibberellin A12 biosynthesis, plants, GAPP => GA12 (M00927)
* Gibberellin A4/A1 biosynthesis, plants, GA12/GA53 => GA4/GA1 (M00928)
* Gibberellin A1 biosynthesis, GGPP => GA1 (M00929)

Related pathways:
* Phenylalanine, tyrosine and tryptophan biosynthesis (map00400)
* Terpenoid backbone biosynthesis (map00900)

Includes:
* Gibberellin biosynthesis

Cross-references:
* GO: 0016102

References:
* Long RM and Croteau R. Preliminary assessment of the C13-side chain 2'-hydroxylase involved in taxol biosynthesis. Biochem Biophys Res Commun 338:410-7 (2005) doi:10.1016/j.bbrc.2005.08.119
* Walker K et al. The final acylation step in taxol biosynthesis: cloning of the taxoid C13-side-chain N-benzoyltransferase from Taxus. Proc Natl Acad Sci U S A 99:9166-71 (2002) doi:10.1073/pnas.082115799
* PubMed ids linked to this entry: 12089320, 16137660
